EC 1.1.1.357: 3alpha-hydroxysteroid 3-dehydrogenase (BRENDA) (part 3 of 4)
Reaction: a 3alpha-hydroxysteroid + NAD(P)+ = a 3-oxosteroid + NAD(P)H + H+

kcat/KM:
- Kcat/Km-value for the 17beta-oxidation of testosterone is 0.183 1/sec*mM, and Kcat/Km-value for the 17beta-reduction of androstenedione is 0.817 1/sec*mM; Homo sapiens [Nahoum 2001]
- 0.00015 mM-1 s-1 for cholic acid (recombinant His-tagged mutant S114A/Y153F, pH 8.0, 37°C); Pseudomonas sp. B-0831 [Shiota 2018]
- 0.00044 mM-1 s-1 for Dehydrocholic acid (recombinant His-tagged mutant Y153F, pH 8.0, 37°C); Pseudomonas sp. B-0831 [Shiota 2018]
- 0.0005 mM-1 s-1 for cholic acid (recombinant His-tagged mutant K157A, pH 8.0, 37°C); Pseudomonas sp. B-0831 [Shiota 2018]
- 0.0013 mM-1 s-1 for cholic acid (recombinant His-tagged mutant Y153F, pH 8.0, 37°C); Pseudomonas sp. B-0831 [Shiota 2018]
- 0.0014 mM-1 s-1 for cholic acid (recombinant His-tagged mutant S114A, pH 8.0, 37°C); Pseudomonas sp. B-0831 [Shiota 2018]
- 0.0037 mM-1 s-1 for Dehydrocholic acid (recombinant His-tagged mutant S114A, pH 8.0, 37°C); Pseudomonas sp. B-0831 [Shiota 2018]
- 0.1 mM-1 s-1 for Cyclohexanol (reombinant His-tagged enzyme, pH 10.5, 25°C); Comamonas testosteroni [Hwang 2017]
- 0.411 mM-1 s-1 for cholic acid (recombinant His-tagged wild-type enzyme, pH 8.0, 37°C); Pseudomonas sp. B-0831 [Shiota 2018]
- 0.68 mM-1 s-1 for (S)-indan-1-ol (wild type enzyme, in 0.1 M potassium phosphate, pH 7.4, at 25°C); Homo sapiens [Ohta 2000]
- 0.75 mM-1 s-1 for dihydrotestosterone (pH 7.4, 37°C); Homo sapiens [Wan 2020]
- 0.94 mM-1 s-1 for Dehydrocholic acid (recombinant His-tagged wild-type enzyme, pH 8.0, 37°C); Pseudomonas sp. B-0831 [Shiota 2018]
- 0.943 mM-1 s-1 for 4-hydroxytestosterone (pH 7.4, 37°C); Homo sapiens [Wan 2020]
- 0.959 mM-1 s-1 for 4-hydroxyandrostenedione (pH 7.4, 37°C); Homo sapiens [Wan 2020]
- 0.96 mM-1 s-1 for testosterone (pH 7.4, 37°C); Homo sapiens [Wan 2020]
- 1 mM-1 s-1 for (R)-tetralol (mutant enzyme H216F, in 0.1 M potassium phosphate, pH 7.4, at 25°C); Homo sapiens [Ohta 2000]
- 1 mM-1 s-1 for (S)-indan-1-ol (mutant enzyme H216F, in 0.1 M potassium phosphate, pH 7.4, at 25°C); Homo sapiens [Ohta 2000]
- 1 mM-1 s-1 for (S)-indan-1-ol (mutant enzyme H216Y, in 0.1 M potassium phosphate, pH 7.4, at 25°C); Homo sapiens [Ohta 2000]
- 1 mM-1 s-1 for cholic acid (mutant enzyme H216F, in 0.1 M potassium phosphate, pH 7.4, at 25°C); Homo sapiens [Ohta 2000]
- 1.17 mM-1 s-1 for (R)-tetralol (wild type enzyme, in 0.1 M potassium phosphate, pH 7.4, at 25°C); Homo sapiens [Ohta 2000]
- 1.2 mM-1 s-1 for (R)-tetralol (mutant enzyme H216Y, in 0.1 M potassium phosphate, pH 7.4, at 25°C); Homo sapiens [Ohta 2000]
- 1.2 mM-1 s-1 for (S)-tetralol (mutant enzyme H216F, in 0.1 M potassium phosphate, pH 7.4, at 25°C); Homo sapiens [Ohta 2000]
- 1.2 mM-1 s-1 for cholic acid (mutant enzyme H216Y, in 0.1 M potassium phosphate, pH 7.4, at 25°C); Homo sapiens [Ohta 2000]
- 1.29 mM-1 s-1 for 4-hydroxytestosterone (pH 7.4, 37°C); Homo sapiens [Wan 2020]
- 1.43 mM-1 s-1 for dihydrotestosterone (pH 7.4, 37°C); Homo sapiens [Wan 2020]
- 1.5 mM-1 s-1 for (S)-tetralol (mutant enzyme H216Y, in 0.1 M potassium phosphate, pH 7.4, at 25°C); Homo sapiens [Ohta 2000]
- 1.623 mM-1 s-1 for 5alpha-dihydrotestosterone (pH 7.4, 37°C, recombinant mutant V54L); Homo sapiens [Zhang 2014]
- 1.63 mM-1 s-1 for 4-hydroxytestosterone (pH 7.4, 37°C); Homo sapiens [Wan 2020]
- 1.7 mM-1 s-1 for dihydrotestosterone (pH 7.4, 37°C); Homo sapiens [Wan 2020]
- 1.8 mM-1 s-1 for 4-androstenedione (pH 7.4, 37°C); Homo sapiens [Wan 2020]
- 1.83 mM-1 s-1 for (S)-tetralol (wild type enzyme, in 0.1 M potassium phosphate, pH 7.4, at 25°C); Homo sapiens [Ohta 2000]
- 10.3 mM-1 s-1 for 5alpha-androstane-3alpha,17beta-diol (wild type enzyme, in 0.1 M potassium phosphate, pH 7.4, at 25°C); Homo sapiens [Ohta 2000]
- 101.7 mM-1 s-1 for 5beta-Androstan-3alpha-ol-17-one (mutant enzyme H216Y, in 0.1 M potassium phosphate, pH 7.4, at 25°C); Homo sapiens [Ohta 2000]
- 105 mM-1 s-1 for androsterone (mutant enzyme H216Y, in 0.1 M potassium phosphate, pH 7.4, at 25°C); Homo sapiens [Ohta 2000]
- 11 mM-1 s-1 for NADPH (mutant N272T, pH 7.4, 25°C); Oryctolagus cuniculus [Endo 2015]
- 135 mM-1 s-1 for 5alpha-androstane-3alpha,17beta-diol (mutant enzyme H216Y, in 0.1 M potassium phosphate, pH 7.4, at 25°C); Homo sapiens [Ohta 2000]
- 14.2 mM-1 s-1 for deoxycholic acid (mutant enzyme H216Y, in 0.1 M potassium phosphate, pH 7.4, at 25°C); Homo sapiens [Ohta 2000]
- 166.7 mM-1 s-1 for NAD+ (wild type enzyme, in 0.1 M potassium phosphate, pH 7.4, at 25°C); Homo sapiens [Ohta 2000]
- 178571 mM-1 s-1 for androsterone (reombinant His-tagged enzyme, pH 10.5, 25°C); Comamonas testosteroni [Hwang 2017]
- 18.4 mM-1 s-1 for pregn-4-en-3,20-dione (pH 7.4, 37°C, recombinant mutant V54L); Homo sapiens [Zhang 2014]
- 191667 mM-1 s-1 for androstenol (reombinant His-tagged enzyme, pH 10.5, 25°C); Comamonas testosteroni [Hwang 2017]
- 2.25 mM-1 s-1 for 4-hydroxyandrostenedione (pH 7.4, 37°C); Homo sapiens [Wan 2020]
- 2.9 mM-1 s-1 for 4-hydroxyandrostenedione (pH 7.4, 37°C); Homo sapiens [Wan 2020]
- 2.98 mM-1 s-1 for dihydrotestosterone (pH 7.4, 37°C); Homo sapiens [Wan 2020]
- 20.72 mM-1 s-1 for 5alpha-androstane-3,17-dione (isoform AKR1C4, at pH 7.4 and 25°C); Homo sapiens [Penning 2000]
- 21.7 mM-1 s-1 for lithocholic acid (mutant enzyme H216F, in 0.1 M potassium phosphate, pH 7.4, at 25°C); Homo sapiens [Ohta 2000]
- 22.7 mM-1 s-1 for dihydrotestosterone (pH 7.5, 37°C); Homo sapiens [Nahoum 2001]
- 23.3 mM-1 s-1 for lithocholic acid (mutant enzyme H216Y, in 0.1 M potassium phosphate, pH 7.4, at 25°C); Homo sapiens [Ohta 2000]
- 23.3 mM-1 s-1 for NADP+ (wild type enzyme, in 0.1 M potassium phosphate, pH 7.4, at 25°C); Homo sapiens [Ohta 2000]
- 266.7 mM-1 s-1 for NADP+ (mutant enzyme H216F, in 0.1 M potassium phosphate, pH 7.4, at 25°C); Homo sapiens [Ohta 2000]
- 27 mM-1 s-1 for NADPH (mutant F217S, pH 7.4, 25°C); Oryctolagus cuniculus [Endo 2015]
- 28 mM-1 s-1 for NADP+ (mutant F217S, pH 7.4, 25°C); Oryctolagus cuniculus [Endo 2015]
- 28.07 mM-1 s-1 for 5alpha-dihydrotestosterone (pH 7.4, 37°C, recombinant wild-type enzyme); Homo sapiens [Zhang 2014]
- 28.3 mM-1 s-1 for chenodeoxycholic acid (wild type enzyme, in 0.1 M potassium phosphate, pH 7.4, at 25°C); Homo sapiens [Ohta 2000]
- 283.3 mM-1 s-1 for NAD+ (mutant enzyme H216F, in 0.1 M potassium phosphate, pH 7.4, at 25°C); Homo sapiens [Ohta 2000]
- 3.3 mM-1 s-1 for cholic acid (wild type enzyme, in 0.1 M potassium phosphate, pH 7.4, at 25°C); Homo sapiens [Ohta 2000]
- 3.33 mM-1 s-1 for 3alpha-androstanediol (isoform AKR1C4, at pH 7.4 and 25°C); Homo sapiens [Penning 2000]
- 3.7 mM-1 s-1 for 2-decalol (reombinant His-tagged enzyme, pH 10.5, 25°C); Comamonas testosteroni [Hwang 2017]
- 31.7 mM-1 s-1 for lithocholic acid (wild type enzyme, in 0.1 M potassium phosphate, pH 7.4, at 25°C); Homo sapiens [Ohta 2000]
- 4.167 mM-1 s-1 for pregn-4-en-3,20-dione (pH 7.4, 37°C, recombinant wild-type enzyme); Homo sapiens [Zhang 2014]
- 4.6 mM-1 s-1 for androsterone (isoform AKR1C4, at pH 7.4 and 25°C); Homo sapiens [Penning 2000]
- 42 mM-1 s-1 for NADP+ (mutant N272T, pH 7.4, 25°C); Oryctolagus cuniculus [Endo 2015]
- 45 mM-1 s-1 for chenodeoxycholic acid (mutant enzyme H216F, in 0.1 M potassium phosphate, pH 7.4, at 25°C); Homo sapiens [Ohta 2000]
- 46.7 mM-1 s-1 for chenodeoxycholic acid (mutant enzyme H216Y, in 0.1 M potassium phosphate, pH 7.4, at 25°C); Homo sapiens [Ohta 2000]
- 50 mM-1 s-1 for NADP+ (wild-type, pH 7.4, 25°C); Oryctolagus cuniculus [Endo 2015]
- 500 mM-1 s-1 for NADP+ (mutant enzyme H216Y, in 0.1 M potassium phosphate, pH 7.4, at 25°C); Homo sapiens [Ohta 2000]
- 53.3 mM-1 s-1 for 5beta-Androstan-3alpha-ol-17-one (wild type enzyme, in 0.1 M potassium phosphate, pH 7.4, at 25°C); Homo sapiens [Ohta 2000]
- 583.3 mM-1 s-1 for NAD+ (mutant enzyme H216Y, in 0.1 M potassium phosphate, pH 7.4, at 25°C); Homo sapiens [Ohta 2000]
- 70 mM-1 s-1 for androsterone (mutant enzyme H216F, in 0.1 M potassium phosphate, pH 7.4, at 25°C); Homo sapiens [Ohta 2000]
- 8.8 mM-1 s-1 for deoxycholic acid (wild type enzyme, in 0.1 M potassium phosphate, pH 7.4, at 25°C); Homo sapiens [Ohta 2000]
- 86.7 mM-1 s-1 for androsterone (wild type enzyme, in 0.1 M potassium phosphate, pH 7.4, at 25°C); Homo sapiens [Ohta 2000]
- 9 mM-1 s-1 for deoxycholic acid (mutant enzyme H216F, in 0.1 M potassium phosphate, pH 7.4, at 25°C); Homo sapiens [Ohta 2000]
- 9 mM-1 s-1 for NADPH (wild-type, pH 7.4, 25°C); Oryctolagus cuniculus [Endo 2015]
- 9.77 mM-1 s-1 for 5alpha-dihydrotestosterone (isoform AKR1C4, at pH 7.4 and 25°C); Homo sapiens [Penning 2000]
- 96.7 mM-1 s-1 for 5alpha-androstane-3alpha,17beta-diol (mutant enzyme H216F, in 0.1 M potassium phosphate, pH 7.4, at 25°C); Homo sapiens [Ohta 2000]
- 96.7 mM-1 s-1 for 5beta-Androstan-3alpha-ol-17-one (mutant enzyme H216F, in 0.1 M potassium phosphate, pH 7.4, at 25°C); Homo sapiens [Ohta 2000]

Specific activity:
- 15.4 µmol/min/mg (recombinant untagged enzyme purified via deoxycholic acid affinity chromatography, pH 11.0, 25°C); Comamonas testosteroni [Yang 2015]
- 3.94 µmol/min/mg (recombinant His-tagged enzyme purified via Ni2+ affinity chromatography, pH 11.0, 25°C); Comamonas testosteroni [Yang 2015]

Function:
- AKR1C14 has two substrate binding sites, the steroid binding and the cofactor binding site; Rattus norvegicus [Mao 2018]
- AKR1C9 has two substrate binding sites, the steroid binding site and the cofactor binding site; Rattus norvegicus [Wu 2017]
- residues Ser114, Tyr153, and Lys157 form the catalytic triad. Tyr153 is a catalytic base and Ser114 is a substitute; Pseudomonas sp. B-0831 [Shiota 2018]
- catalytic tetrad N86-S114-Y155-K159, catalytic roles of P185 and T188 and substrate-binding loop flexibility in 3alpha-hydroxysteroid dehydrogenase/carbonyl reductase. Structurally the substrate-binding loop of the residues, T188-K208, is unresolved, while binding with NAD+ causes the appearance of T188-P191 in the binary complex, functional roles of the flexible substrate-binding loop in conformational changes and enzyme catalysis, overview. Simulated molecular modeling gives results that are consistent with the conformational change in the substrate-binding loop after NAD+ binding. These results indicate that P185, T188 and the flexible substrate-binding loop are involved in binding with the nucleotide cofactor and with androsterone and are also involved in catalysis. Homology structure modeling, overview; Comamonas testosteroni [Hwang 2013]
- evolution (3alpha-HSOR is a member of the aldo-keto reductase superfamily); Rattus norvegicus, Homo sapiens, Mus musculus [Giatti 2020]
- evolution (enzyme 3alpha-HSD/CR belongs to the short chain dehydrogenase/ reductase (SDR) superfamily); Comamonas testosteroni [Hwang 2017]
- evolution (enzyme AKR1C14 belongs to the aldo-keto reductase family); Rattus norvegicus [Mao 2018]
- evolution (human 3alpha-HSD3 shares 97.8% sequence identity with human 20-alpha hydroxysteroid dehydrogenase (20alpha-HSD) and there is only one amino acid difference (residue 54) that is located in their steroid binding pockets. 20alpha-HSD displays a distinctive ability in transforming progesterone to 20alpha-hydroxy-progesterone); Homo sapiens [Zhang 2014]
- evolution (the enzyme belongs to the AKR1C subfamily, the members of which catalyze the reduction of ketosteroids and ketoprostaglandins); Homo sapiens [Amano 2015]
- evolution enzyme 3alpha-HSD/CR belongs to the short chain dehydrogenase/ reductase (SDR) superfamily; Comamonas testosteroni [Hwang 2013]
- malfunction (downregulation of 3alpha-HSD3 decreases MCF-7 breast cancer cell growth); Homo sapiens [Zhang 2016]
- malfunction (loss of hydrogen bonding with NADH upon the Y153F mutation results in increased enthalpy change, partially compensated by increased entropy change. The NADH binding affinity of K157A mutant is much lower than that of the wild-type, mainly due to loss of a hydrogen bond. The decreased affinity results in decreased kcat. Compared to the wild-type, the mutants S114A and Y153F show higher Km and lower kcat values in both oxidation and reduction reactions. Simultaneous mutation of S114A and Y153F results in a significant decrease in kcat relative to the single mutant); Pseudomonas sp. B-0831 [Shiota 2018]
- malfunction (the V54L mutation significantly decreases the 3alpha-HSD activity for the reduction of 5alpha-dihydrotestosterone, while this mutation enhances the 20alpha-HSD activity to convert progesterone); Homo sapiens [Zhang 2014]
- malfunction (the expression of 5alpha-reductase (5alpha-R) and 3alpha-hydroxysteroid oxidoreductase (3alpha-HSOR) and the levels of progesterone (PROG) and testosterone (T) reduced metabolites show regional and sex differences in the nervous system and are affected by changing physiological conditions as well as by neurodegenerative and psychiatric disorders. A decrease in their nervous tissue levels may negatively impact the course and outcome of some pathological events. In other pathological conditions their increased levels may have a negative impact. Thus, the use of synthetic analogues of these steroids or 5alpha-R modulation have been proposed as therapeutic approaches for several nervous system pathologies. Changes in brain levels of PROG metabolites have been detected in Alzheimer's disease (AD) mouse models, such as the 3xTg-AD mouse); Mus musculus [Giatti 2020]
- malfunction (the expression of 5alpha-reductase (5alpha-R) and 3alpha-hydroxysteroid oxidoreductase (3alpha-HSOR) and the levels of progesterone (PROG) and testosterone (T) reduced metabolites show regional and sex differences in the nervous system and are affected by changing physiological conditions as well as by neurodegenerative and psychiatric disorders. A decrease in their nervous tissue levels may negatively impact the course and outcome of some pathological events. In other pathological conditions their increased levels may have a negative impact. Thus, the use of synthetic analogues of these steroids or 5alpha-R modulation have been proposed as therapeutic approaches for several nervous system pathologies. Low plasma testosterone levels are significantly associated with increased risk of Alzheimer's disease in elderly men, while higher free testosterone levels in women are associated with lower cerebral Abeta positivity); Homo sapiens [Giatti 2020]
- malfunction mutation at P185 in the hinge region and T188 in the loop causes a significant increase in the Kd value for NADH. Mutants P185A, P185G, T188A, and T188S show an increase the dissociation of the nucleotide cofactor, thereby increasing the rate of release of the product and producing the rate-limiting step in the hydride transfer; Comamonas testosteroni [Hwang 2013]
- metabolism (3alpha-hydroxysteroid dehydrogenase isoform AKR1C4 plays a significant role in bile acid biosynthesis, steroid hormone metabolism, and xenobiotic metabolism); Homo sapiens [Stayrook 2008]
- metabolism (enzyme is involved in inactivation of steroid hormones); Comamonas testosteroni, Pseudomonas sp. [Oppermann 1996]
- metabolism (enzyme is involved in the inactivation of steroid hormones); Homo sapiens [Nahoum 2001]
- metabolism (human aldo-keto reductases (AKR1C1-AKR1C4, AKR1Cs) play an important role in the intracellular metabolism of steroids. All AKR1Cs have both 3alpha- and 3beta-HSD activities, AKR1C2 and AKR1C4 have a higher 3alpha-HSD activity, whereas AKR1C1 and AKR1C3 have a higher 3beta-HSD activity); Homo sapiens [Wan 2020]
- metabolism (the enzymatic complex 5alpha-reductase (5alpha-R) and 3alpha/3beta-hydroxysteroid oxidoreductase (HSOR) is expressed in the nervous system, where it transforms progesterone (PROG) and testosterone (T) into neuroactive metabolites. These metabolites regulate myelination, brain maturation, neurotransmission, reproductive behavior and the stress response. The expression of 5alpha-R and 3alpha-HSOR and the levels of PROG and T reduced metabolites show regional and sex differences in the nervous system and are affected by changing physiological conditions as well as by neurodegenerative and psychiatric disorders. Biosynthesis of progesterone and testosterone metabolites and their mechanism of action, overview); Rattus norvegicus, Homo sapiens, Mus musculus [Giatti 2020]
- metabolism (the homeostasis of neurosteroids, such as allopregnanolone and 5alpha-androstane-3alpha,17beta-diol (DIOL), depends on the catalysis of AKR1C14 and RDH2. These two enzymes are present in the different subcellular regions, with AKR1C14 in the cytoplasm and RDH2 in the smooth endoplasmic reticulum (microsome), and they use different cofactors, with AKR1C14 of NADPH and RDH2 of NAD+, and the cofactor availability determines the catalytic direction); Rattus norvegicus [Mao 2018]
- metabolism (the synthesis of allopregnanolone (ALLO) and 5alpha-androstane-3alpha,17beta-diol (DIOL) needs 5alpha-reductase 1 (SRD5A1) and 3alpha-hydroxysteroid dehydrogenase (AKR1C9). SRD5A1 is a microsomal NADPH-dependent enzyme, which metabolizes progesterone into dihydroprogesterone or testosterone into dihydrotestosterone (DHT). Subsequently, cytosolic NADPH-dependent AKR1C9 metabolizes the above steroid intermediates into ALLO and DIOL, respectively. Another microsomal NAD+-dependent retinol dehydrogenase 2 (RoDH2, EC 1.1.1.53) catalyzes the opposite direction of AKR1C9. Thus, the levels of ALLO and DIOL also depend on the activity of RoDH2. These three enzymes have been shown to be present in the brain); Rattus norvegicus [Wu 2017]
- physiological function (3-alpha hydroxysteroid dehydrogenase type 3 has an essential role in the inactivation of 5alpha-dihydrotestosterone preventing binding and activation of androgen receptor from overflowing androgen); Homo sapiens [Zhang 2014]
- physiological function (3alpha-hydroxysteroid dehydrogenase catalyzes the oxidation of the 3-hydroxyl group of steroids. The enzymatic conversion is a critical step in the enzymatic assay of urinary sulfated bile acids); Pseudomonas aeruginosa [Chen 2015]
- physiological function (3alpha-hydroxysteroid dehydrogenase type 3 plays an essential role in the inactivation of the most potent androgen 5alpha-dihydrotestosterone); Homo sapiens [Zhang 2016]
- physiological function (enzyme AKR1C14 adds a hydrogen to the 3alpha-position of many steroids, including neurosteroids. It is a cytosolic NADPH-dependent enzyme, which primarily catalyzes the formation of allopregnanolone or 5alpha-androstane-3alpha,17beta-diol (DIOL) from dihydroprogesterone and dihydrotestosterone (DHT), respectively); Rattus norvegicus [Mao 2018]
- physiological function (the cytosolic NADPH-dependent AKR1C9 metabolizes the steroid intermediates dihydroprogesterone and dihydrotestosterone into allopregnanolone (ALLO) and 5alpha-androstane-3alpha,17beta-diol (DIOL), respectively); Rattus norvegicus [Wu 2017]
- physiological function (the enzymatic complex 5alpha-R and 3alpha-HSOR colocalizes in glutamatergic and GABAergic neurons of the cerebral cortex, hippocampus, amygdala and thalamus, suggesting that metabolites so formed are relevant for neurotransmitter synthesis and the modulation of their activity in these cells. The metabolites of progesterone (PROG) and testosterone (T) formed by the action of the enzymatic complex 5alpha-R and 3alpha- or 3beta-HSOR have a profound physiological impact in the nervous system, because they are also ligands for a variety of neuronal and glial receptors that are not directly modulated by PROG and T. The reduced metabolites of PROG are also involved in mood regulation. Actions of progesterone and testosterone metabolites in physiological conditions, overview. The enzyme is involed in regulation of the levels of progesterone and testosterone reduced metabolites in the nervous system); Mus musculus [Giatti 2020]
- physiological function (the enzymatic complex 5alpha-R and 3alpha-HSOR colocalizes in glutamatergic and GABAergic neurons of the cerebral cortex, hippocampus, amygdala and thalamus, suggesting that metabolites so formed are relevant for neurotransmitter synthesis and the modulation of their activity in these cells. The metabolites of progesterone (PROG) and testosterone (T) formed by the action of the enzymatic complex 5alpha-R and 3alpha- or 3beta-HSOR have a profound physiological impact in the nervous system, because they are also ligands for a variety of neuronal and glial receptors that are not directly modulated by PROG and T. The reduced metabolites of PROG are also involved in mood regulation. Actions of progesterone and testosterone metabolites in physiological conditions, overview. The enzyme is involed in regulation of the levels of progesterone and testosterone reduced metabolites in the nervous system. Metabolite of dihydrotestosterone (DHT), 4-androsten-3alpha,17beta-diol, exerts europrotective effects in SH-SY5Y neuronal cells and in primary cortical neurons, inhibiting the phosphorylation of extracellular signal-regulated kinase induced by amyloid beta peptide 1-42. Interestingly, this effect is mediated by both GABA-A receptor-dependent and independent mechanisms); Homo sapiens [Giatti 2020]
- physiological function (the enzymatic complex 5alpha-R and 3alpha-HSOR colocalizes in glutamatergic and GABAergic neurons of the cerebral cortex, hippocampus, amygdala and thalamus, suggesting that metabolites so formed are relevant for neurotransmitter synthesis and the modulation of their activity in these cells. The metabolites of progesterone (PROG) and testosterone (T) formed by the action of the enzymatic complex 5alpha-R and 3alpha- or 3beta-HSOR have a profound physiological impact in the nervous system, because they are also ligands for a variety of neuronal and glial receptors that are not directly modulated by PROG and T. The reduced metabolites of PROG are also involved in mood regulation. Actions of progesterone and testosterone metabolites in physiological conditions, overview. The enzyme is involed in regulation of the levels of progesterone and testosterone reduced metabolites in the nervous system. Tetrahydroprogesterone (THP) treatment reduces seizures, prevents cell apoptosis in the spinal cord of STZ diabetic and protects against stroke, oxygen-glucose deprivation); Rattus norvegicus [Giatti 2020]
- physiological function (the enzyme metabolizes the aromatase inhibitor formestane (4-hydroxandrostenedione, 4-OHA), which binds with high affinity to the androgen receptor, molecular docking and binding kinetics. All recombinant AKR1C isozymes reduce 4-androstenedione to testosterone presenting 17-oxo reductase activity. AKR1C3 is most active as a 17-oxosteroid reductase followed by AKR1C1 and then AKR1C2, whereas AKR1C4 only weakly reduces 4-androstenedione to testosterone. For dihydrotestosterone (DHT), all four enzymes exhibit both 3alpha/beta-oxoreductase activities to various degrees. The major sources of 3beta-diol are AKR1C1, AKR1C3, and AKR1C4, and that of 3alpha-diol is AKR1C2. In this set-up, isolated AKR1C4 preferentially catalysed the 3beta-reduction of DHT. Inhibition by phenolphthalein changes the stereoselectivity back to the normal 3alpha-reduction. For testosterone, the AKR1C isozymes have no catalytic function and even no oxidative 17beta-HSD activity. For 4-hydroxyandrostenedione (4-OHA), some AKR1Cs behave as 17beta-HSD or as 3beta-HSD, but all AKR1Cs convert 4-OHA to 3alpha,4beta-dihydroxy-5alpha-androstan-17-one, possibly reducing the oxo-group at C4, thereby eliminating the double bond to varying extent. AKR1C3 is most active as a 17-oxosteroid reductase. AKR1C4 shows higher activities of 4-oxo-reductase, 3alpha-HSD, and 3beta-HSD, producing the largest amount of 3alpha,4beta-dihydroxy-5alpha-androstan-17-one and 3beta,4beta-dihydroxy-5alpha-androstan-17-one. Like testosterone, 4-hydroxytestosterone (4-OHT) is not a good substrate for isozymes AKR1C1 and AKR1C2. In contrast to testosterone, 4-OHT undergoes some AKR1C catalysed metabolism. Both AKR1C3 and AKR1C4 have some oxidative 17beta-HSD activity, and AKR1C4 has additional obvious 4-5 double bond reductase and 3-oxoreductase activities, making a good production of to 3alpha,4beta-dihydroxy-5alpha-androstan-17-one. AKR1C3 predominantly catalyzes the reduction at C17 of 4-andostenedione as a first step, whereas it catalyzes the first step in the metabolism of 4-OHT as oxidative 17beta-HSD. Apparently, AKR1C4 also catalyses the way of 4-OHT via a special 17beta-hydroxy pathway to 3alpha-adiol, a pathway whereby the 17beta-OH-group is preserved); Homo sapiens [Wan 2020]
- physiological function (the steroidogenic enzyme AKR1C3 regulates stability of the ubiquitin ligase Siah2 in prostate cancer cells. AKR1C3 binds and stabilizes Siah2 by blocking Siah2 self-ubiquitination and degradation. It has a catalytic independent role on androgen receptor activity via Siah2 that promotes activity of androgen receptor in prostate cancer cells. AKR1C3 is a downstream effector of Siah2 in Rv1 cells); Homo sapiens [Fan 2015]

Expression:
- down-regulated (R1881 treatment decreases AKR1C3 transcripts by about 1.5fold in Rv1 cells, AKR1C3 transcripts are androgen-repressed); Homo sapiens [Fan 2015]
- up-regulated (liver X receptor alpha binds specifically to the liver X receptor alpha response element and mediates transcriptional activation of the AKR1C4 gene. Liver X receptor ligand T1317 induces isoform AKR1C4 expression approximately 2.3fold); Homo sapiens [Stayrook 2008]
- up-regulated (the enzyme is induced in the presence of testosterone and progesterone due to the steroids preventing repressor repA from binding the regulatory regions); Comamonas testosteroni [Hwang 2017]

Localisation:
- cytoplasm; Comamonas testosteroni [Oppermann 1996]
- cytosol; Homo sapiens, Rattus norvegicus, Mus musculus [Wan 2020, Wu 2017, Giatti 2020, Mao 2018]

Source tissue:
- in addition to neurons, 3alpha-HSOR activity appears to be highly localized in glial cells, such as type 1 astrocytes in culture and oligodendrocytes, although, 3alpa-HSOR activity has not been detected in myelin membranes of the CNS; Homo sapiens [Giatti 2020]
- amygdala; Rattus norvegicus, Homo sapiens, Mus musculus [Giatti 2020]
- astrocyte; Rattus norvegicus, Homo sapiens, Mus musculus [Giatti 2020]
- brain; Homo sapiens, Rattus norvegicus [Khanna 1995, Wu 2017, Giatti 2020, Mao 2018]
- brain (analysis of 3alpha-HSOR mRNA distribution in the mouse brain by in situ hybridization has shown that this enzyme is co-localized with 5alpha-R type 1 in neurons of the cerebral cortex, hippocampus, olfactory bulb, amygdala and thalamus. And 3alpha-HSOR immunoreactivity is largely distributed in both white and gray matters); Mus musculus [Giatti 2020]
- breast cancer cell; Homo sapiens [Zhang 2016]
- cerebral cortex; Rattus norvegicus, Homo sapiens, Mus musculus [Giatti 2020]
- DU-145 cell; Homo sapiens [Fan 2015]
- glial cell; Rattus norvegicus, Homo sapiens, Mus musculus [Giatti 2020]
- hippocampus; Rattus norvegicus, Homo sapiens, Mus musculus [Giatti 2020]
- kidney; Homo sapiens [Khanna 1995]
- liver; Homo sapiens [Stayrook 2008, Deyashiki 1994, Shiraishi 1998, Penning 2000, Khanna 1995]
- LNCaP cell; Homo sapiens [Fan 2015]
- lung; Homo sapiens [Khanna 1995]
- MCF-7 cell; Homo sapiens [Zhang 2016]
- neuron; Rattus norvegicus, Homo sapiens, Mus musculus [Giatti 2020]
- olfactory bulb; Rattus norvegicus, Mus musculus [Giatti 2020]
- oligodendrocyte; Rattus norvegicus, Homo sapiens, Mus musculus [Giatti 2020]
- PC-3 cell; Homo sapiens [Fan 2015]
- placenta; Homo sapiens [Khanna 1995]
- prostate; Homo sapiens [Amano 2015]
- prostate cancer cell (parallel expression of Siah2 and AKR1C3 in human prostate cancer tissues); Homo sapiens [Fan 2015]
- prostate gland; Homo sapiens [Rizner 2003]
- spinal cord; Rattus norvegicus, Mus musculus [Giatti 2020]
- testis; Homo sapiens [Khanna 1995]
- thalamus; Rattus norvegicus, Homo sapiens, Mus musculus [Giatti 2020]

References:
[Stayrook 2008] Stayrook, K.R.; Rogers, P.M.; Savkur, R.S.; Wang, Y.; Su, C.; Varga, G.; Bu, X.; Wei, T.; Nagpal, S.; Liu, X.S.; Burris, T.P. Regulation of human 3 alpha-hydroxysteroid dehydrogenase (AKR1C4) expression by the liver X receptor alpha (2008), Mol. Pharmacol., 73, 607-612.
[Oppermann 1996] Oppermann, U.C.; Maser, E. Characterization of a 3 alpha-hydroxysteroid dehydrogenase/carbonyl reductase from the gram-negative bacterium Comamonas testosteroni (1996), Eur. J. Biochem., 241, 744-749.
[Deyashiki 1994] Deyashiki, Y.; Ogasawara, A.; Nakayama, T.; Nakanishi, M.; Miyabe, Y.; Sato, K.; Hara, A. Molecular cloning of two human liver 3 alpha-hydroxysteroid/dihydrodiol dehydrogenase isoenzymes that are identical with chlordecone reductase and bile-acid binder (1994), Biochem. J., 299, 545-552.
[Shiraishi 1998] Shiraishi, H.; Ishikura, S.; Matsuura, K.; Deyashiki, Y.; Ninomiya, M.; Sakai, S.; Hara, A. Sequence of the cDNA of a human dihydrodiol dehydrogenase isoform (AKR1C2) and tissue distribution of its mRNA (1998), Biochem. J., 334, 399-405.
[Penning 2000] Penning, T.; Burczynski, M.; Jez, J.; Hung, C.; Lin, H.; Ma, H.; Moore, M.; Palackal, N.; Ratnam, K. Human 3alpha-hydroxysteroid dehydrogenase isoforms (AKR1C1-AKR1C4) of the aldo-keto reductase superfamily: Functional plasticity and tissue distribution reveals roles in the inactivation and formation of male and female sex hormones (2000), Biochem. J., 351, 67-77.
[Ohta 2000] Ohta, T.; Ishikura, S.; Shintani, S.; Usami, N.; Hara, A. Kinetic alteration of a human dihydrodiol/3alpha-hydroxysteroid dehydrogenase isoenzyme, AKR1C4, by replacement of histidine-216 with tyrosine or phenylalanine (2000), Biochem. J., 352, 685-691.
[Rizner 2003] Rizner, T.; Lin, H.; Penning, T. Role of human type 3 3alpha-hydroxysteroid dehydrogenase (AKR1C2) in androgen metabolism of prostate cancer cells (2003), Chem. Biol. Interact., 143-144, 401-409.
[Khanna 1995] Khanna, M.; Qin, K.N.; Wang, R.W.; Cheng, K.C. Substrate specificity, gene structure, and tissue-specific distribution of multiple human 3 ?-hydroxysteroid dehydrogenases (1995), J. Biol. Chem., 270, 20162-20168.
[Nahoum 2001] Nahoum, V.; Gangloff, A.; Legrand, P.; Zhu, D.W.; Cantin, L.; Zhorov, B.S.; Luu-The, V.; Labrie, F.; Breton, R.; Lin, S.X. Structure of the human 3alpha-hydroxysteroid dehydrogenase type 3 in complex with testosterone and NADP at 1.25-A resolution (2001), J. Biol. Chem., 276, 42091-42098.
[Amano 2015] Amano, Y.; Yamaguchi, T.; Niimi, T.; Sakashita, H. Structures of complexes of type 5 17beta-hydroxysteroid dehydrogenase with structurally diverse inhibitors: insights into the conformational changes upon inhibitor binding (2015), Acta Crystallogr. Sect. D, 71, 918-927.
[Endo 2015] Endo, S.; Matsunaga, T.; Ikari, A.; El-Kabbani, O.; Hara, A.; Kitade, Y. Identification of a determinant for strict NADP(H)-specificity and high sensitivity to mixed-type steroid inhibitor of rabbit aldo-keto reductase 1C33 by site-directed mutagenesis (2015), Arch. Biochem. Biophys., 569, 19-25.
[Zhang 2016] Zhang, B.; Hu, X.; Wang, X.; Theriault, J.; Zhu, D.; Shang, P.; Labrie, F.; Lin, S. Human 3alpha-hydroxysteroid dehydrogenase type 3: structural clues of 5alpha-DHT reverse binding and enzyme down-regulation decreasing MCF7 cell growth (2016), Biochem. J., 473, 1037-1046.
[Fan 2015] Fan, L.; Peng, G.; Hussain, A.; Fazli, L.; Guns, E.; Gleave, M.; Qi, J. The steroidogenic enzyme AKR1C3 regulates stability of the ubiquitin ligase Siah2 in prostate cancer cells (2015), J. Biol. Chem., 290, 20865-20879.
[Hwang 2017] Hwang, C.C.; Chang, P.R.; Wang, T.P. Contribution of remote substrate binding energy to the enzymatic rate acceleration for 3alpha-hydroxysteroid dehydrogenase/carbonyl reductase (2017), Chem. Biol. Interact., 276, 133-140.
[Yang 2015] Yang, H.; Fang, Y.; Wang, Z.; Zhang, L. One step affinity recovery of 3alpha-hydroxysteroid dehydrogenase from cloned Escherichia coli (2015), J. Chromatogr., 991, 79-84 .
[Zhang 2014] Zhang, B.; Zhu, D.W.; Hu, X.J.; Zhou, M.; Shang, P.; Lin, S.X. Human 3-alpha hydroxysteroid dehydrogenase type 3 (3alpha-HSD3) the V54L mutation restricting the steroid alternative binding and enhancing the 20?-HSD activity (2014), J. Steroid Biochem. Mol. Biol., 141, 135-143 .
[Hwang 2013] Hwang, C.C.; Chang, Y.H.; Lee, H.J.; Wang, T.P.; Su, Y.M.; Chen, H.W.; Liang, P.H. The catalytic roles of P185 and T188 and substrate-binding loop flexibility in 3alpha-hydroxysteroid dehydrogenase/carbonyl reductase from Comamonas testosteroni (2013), PLoS ONE, 8, e63594 .
[Chen 2015] Chen, J.; Gao, X.; Hong, L.; Ma, L.; Li, Y. Expression, purification and functional characterization of a novel 3alpha-hydroxysteroid dehydrogenase from Pseudomonas aeruginosa (2015), Protein Expr. Purif., 115, 102-108 .
[Shiota 2018] Shiota, A.; Inaba, S.; Oda, M. Effects of active site residues of 3alpha-hydroxysteroid dehydrogenase from Pseudomonas sp. b-0831 on its catalysis and cofactor binding (2018), Biosci. Biotechnol. Biochem., 82, 1702-1707 .
[Wan 2020] Wan, R.; Kong, X.; Yang, Y.; Tao, S.; Chen, Y.; Teichmann, A.T.; Wieland, F.H. Role of human 3alpha-hydroxysteroid dehydrogenase isoforms (AKR1C1-AKR1C3) in the extrahepatic metabolism of the steroidal aromatase inactivator Formestane (2020), J. Steroid Biochem. Mol. Biol., 198, 105527 .
[Wu 2017] Wu, Y.; Li, L.; Zhou, S.; Shen, Q.; Lin, H.; Zhu, Q.; Sun, J.; Ge, R.S. Apigenin inhibits rat neurosteroidogenic 5alpha-reductase 1 and 3alpha-hydroxysteroid dehydrogenase (2017), Neurochem. Int., 110, 84-90 .
[Giatti 2020] Giatti, S.; Diviccaro, S.; Falvo, E.; Garcia-Segura, L.; Melcangi, R. Physiopathological role of the enzymatic complex 5alpha-reductase and 3alpha/beta-hydroxysteroid oxidoreductase in the generation of progesterone and testosterone neuroactive metabolites (2020), Front. Neuroendocrinol., 57, 100836 .
[Mao 2018] Mao, B.; Wu, C.; Zheng, W.; Shen, Q.; Wang, Y.; Wang, Q.; Lin, H.; Li, X.; Sun, J.; Ge, R.S. Methoxychlor and its metabolite HPTE inhibit rat neurosteroidogenic 3alpha-hydroxysteroid dehydrogenase and retinol dehydrogenase 2 (2018), Neurosci. Lett., 684, 169-174 .